Curated chemical-gene interactions, Comparative Toxicogenomics Database
Organism: Oryctolagus cuniculus

The compound results in decreased activity of protein:
- TGM1 (PMID 2884032)

Effects on cell and tissue processes:
- the compound affects cholesterol metabolic process, in Trachea, Epithelial Cells, Cells, Cultured (PMID 2884032)
- [the compound affects cholesterol metabolic process] which results in decreased abundance of cholesteryl sulfate, in Trachea, Epithelial Cells, Cells, Cultured (PMID 2884032)
- the compound results in decreased positive regulation of epithelial cell differentiation, in Trachea, Epithelial Cells, Cells, Cultured (PMID 2884032)

Compound: Ch 80 (MeSH C098137)
